EC 7.3.2.1: ABC-type phosphate transporter (BRENDA) (part 4 of 4)

Kelliher, J.; Radin, J.; Grim, K.; Solorzano, P.; Degnan, P.; Kehl-Fie, T. Acquisition of the phosphate transporter NptA enhances Staphylococcus aureus pathogenesis by improving phosphate uptake in divergent environments (2018), Infect. Immun., 86, e00631-37.
Organisms: Staphylococcus aureus, Staphylococcus aureus Newman
Protein: A0A290QKL9 [Staphylococcus aureus, Staphylococcus aureus Newman]
Function: physiological function (Staphylococcus aureus possesses three distinct Pi transporters: PstSCAB, PitA, and NptA. The loss of a single transporter does not affect S. aureus. Disruption of any two systems significantly reduces phosphate accumulation and growth in divergent environments. In a systemic mouse model of disease, loss of any one transporter does not decrease staphylococcal virulence. Loss of NptA in conjunction with either PstSCAB or PitA significantly reduces the ability of S. aureus to cause infection) [Staphylococcus aureus]
Expression: up-regulated (is induced by phosphate limitation) [Staphylococcus aureus]
Names used: CNH35_00300 [Staphylococcus aureus]; Na/Pi cotransporter [Staphylococcus aureus]; NptA [Staphylococcus aureus]

Zhou, J.; Lu, M.; Zhang, C.; Qu, X.; Liu, Y.; Yang, J.; Yuan, J. Isolation and functional characterisation of the PHT1 gene encoding a high-affinity phosphate transporter in Camellia oleifera (2020), J. Hortic. Sci. Biotechnol., 95, 553-564.
Organisms: Camellia oleifera
Protein: PHT1;3 (W8QHB6) (isoform PHT1:3)
Function: physiological function (Pht1:3 overexpression in Arabidopsis thaliana enhances absorption of phosphate and increases biomass of the transgenic plants)
Expression: expression of Pht1:3 in Arabidopsis thaliana transgenic lines is significantly higher under low phosphate supply than that under normal phosphate supply
Localisation: membrane; tonoplast
Source tissue: leaf (transcript is most abundant in young leaves under low phosphate supply); root; stem
Subunits: x * 57400, calculated from sequence
pI: 8.8 (calculated from sequence)
Names used: PHT1:3

Montenegro, R.; Vieto, S.; Wicki-Emmenegger, D.; Vasquez-Castro, F.; Coronado-Ruiz, C.; Fuentes-Schweizer, P.; Calderon, P.; Pereira, R.; Chavarrixada, M. The putative phosphate transporter PitB (Pp1373) is involved in tellurite uptake in Pseudomonas putida KT2440 (2021), Microbiology, 167, 0000.
Organisms: Pseudomonas putida
Protein: pitB (Q88N43)
Substrates and products: ATP + H2O + phosphate-[phosphate-binding protein][side 1] -> ADP + phosphate + phosphate[side 2] + [phosphate-binding protein][side 1]; ATP + H2O + tellurite-[phosphate-binding protein][side 1] -> ADP + phosphate + tellurite[side 2] + [phosphate-binding protein][side 1]
Function: physiological function (both wild-type and strains lacking PitB are able to internalize tellurite into the cytoplasm and reduce the oxyanion to black nano-sized and rod-shaped tellurium particles. The strain lacking PitB shows an increased resistance to the tellurite toxic effects. At 0.1 mM tellurite, the biomass formation of the wild-type strain decreases by half, and the mutant strain shows greater ability to reduce tellurite with respect to the wild-type, which is related to the greater biomass production of the mutant)
Names used: PitB; PP1373

Liu, F.; Xu, Y.; Han, G.; Wang, W.; Li, X.; Cheng, B. Identification and functional characterization of a maize phosphate transporter induced by mycorrhiza formation (2018), Plant Cell Physiol., 59, 1683-1694.
Organisms: Zea mays
Function: physiological function (Pt9-overexpressing roots are difficult to colonize by arbuscular mycorrhiza fungi. Pt9 complements a yeast mutant defective in phosphate transporter activity and improves the phosphate concentration in rice. Pt9 is involved in phosphate accumulation under both phosphate-deficient and phosphate-sufficient conditions)
Expression: up-regulated (expression is induced by mycorrhiza formation)
Localisation: cytoplasm
Crystal structure: homology modeling of structure. The predicted 3-D model resembles the molecular structure of eukaryotic phosphate transporter proteins
Names used: PT9

Yang, Z.; Yang, J.; Wang, Y.; Wang, F.; Mao, W.; He, Q.; Xu, J.; Wu, Z.; Mao, C. Protein phosphatase95 regulates phosphate homeostasis by affecting phosphate transporter trafficking in rice (2020), Plant Cell, 32, 740-757.
Organisms: Oryza sativa Japonica Group
Function: physiological function (phosphate transporters PT2 and PT8 interact with protein phosphatase type 2C PP95. PP95 dephosphorylates PT8 at Ser517. Rice plants overexpressing PP95 show reduced PT8 phosphorylation and promote PT2 and PT8 trafficking from the ER to the plasma membrane, resulting in phosphate accumulation. Under phosphate-sufficient conditions, phosphate levels are lower in young leaves and higher in old leaves in PP95 mutants than in those of the wild-type, while the overall shoot phosphate levels are the same in the mutant and the wild-type. In the wild-type, PP95 accumulates under phosphate starvation but is rapidly degraded under phosphate-sufficient conditions)
Localisation: endoplasmic reticulum (both isoforms PT2-GFP and PT8-GFP are retained in the ER when protoplasts are treated with protein phosphatase inhibitor cocktail II); plasma membrane
Post-translational modification: phosphoprotein (protein phosphatase PP95 dephosphorylates PT8 at Ser517)
Names used: PT2; PT8

Liu, X.L.; Wang, L.; Wang, X.W.; Yan, Y.; Yang, X.L.; Xie, M.Y.; Hu, Z.; Shen, X.; Ai, H.; Lin, H.H.; Xu, G.H.; Yang, J.; Sun, S.B. Mutation of the chloroplast-localized phosphate transporter OsPHT2;1 reduces flavonoid accumulation and UV tolerance in rice (2020), Plant J., 102, 53-67.
Organisms: Oryza sativa Japonica Group
Function: physiological function (PHT2;1 functions as a low-affinity phosphate transporter. A PHT2;1 mutant has reduced phosphate accumulation, plant growth and photosynthetic rates. 52.6% of the decreased metabolites in mutant plants are flavonoids, i.e. a 40% lower content of total flavonoids compared with the wild type. Mutant plants are more sensitive to UV-B irradiation and have a reduced content of phenylalanine, largely associated with the repressed expression of ADT1/MTR1. Mutant plants show decreased grain yields at relatively high levels of UV-B irradiance)
Expression: up-regulated (expression is induced by phosphate starvation and light exposure)
Localisation: chloroplast (localized to chloroplast envelope)
Names used: PHT2;1

Ruili, L.; Jiaoling, W.; Lei, X.; Meihao, S.; Keke, Y.; Hongyu, Z. Functional analysis of phosphate transporter OsPHT4 family members in rice (2020), Rice Sci., 27, 493-503.
Organisms: Oryza sativa Japonica Group, Oryza sativa Japonica Group Shishoubaimao
Function: evolution (phosphate tranbsporter family PHT4 can be classified into six distinct groups. PHT4:1 to PHT4:4 are targeted to chloroplasts, and PHT4:6-1 and PHT4:6-2 are located to Golgi apparatus. PHT4 proteins can mediate inorganic phosphate transport in yeast. They display different expression profiles in response to phosphate starvation, salicylic acid, abscisic acid and salt stress treatments. PHT4 proteins are involved in phosphate distribution between the cytoplasm and chloroplast or Golgi apparatus and also involved in stress responses) [Oryza sativa Japonica Group]
Localisation: chloroplast (isoforms PHT4:2, PHT4:3 and PHT4:4 localize to the chloroplast envelope) [Oryza sativa Japonica Group]; Golgi apparatus (isoforms PHT4:6-1 and PHT4:6-2 colocalize with Golgi markers) [Oryza sativa Japonica Group]; membrane [Oryza sativa Japonica Group]; thylakoid (isoform PHT4:1 colocalizes with chloroplast thylakoid) [Oryza sativa Japonica Group]